Compound: O-Phospho-tau-protein
KEGG compound C03157

[Reactions]
* ATP + tau-Protein <=> ADP + O-Phospho-tau-protein (R03744, EC 2.7.11.26)

[Comment]
* Generic compound in reaction hierarchy

[Cross-references]
* PubChem: 6044
